alpha phellandrene
Mus musculus, Comparative Toxicogenomics Database, MeSH C005403

Alpha phellandrene results in decreased expression of protein:
- Brca1, Mgmt, Prkdc, Trp53 (PMID 24861204)

Alpha phellandrene results in increased expression of protein:
- Mdc1, Sfn (PMID 24861204)

Alpha phellandrene results in increased expression of protein modified form:
- Trp53 (PMID 24861204)

Alpha phellandrene results in increased phosphorylation of protein:
- Trp53 (PMID 24861204)

Effects on cell and tissue processes:
- alpha phellandrene results in increased cell death, in Cell Line, Tumor (PMID 24861204)
